Pathway figure: Blastocyst Lineage Segregation and Stem Cells
Paper: Troika of the Mouse Blastocyst: Lineage Segregation and Stem Cells. Jérôme Artus, et al. Curr Stem Cell Res Ther. ;7(1):78-91. PMC3461959, F3
Automatic matches of the figure's words to Homo sapiens gene names (unchecked): NANOG, SOX2, GATA6, SOX17, GATA4
Automatic matches of the figure's words to Mus musculus gene names (unchecked): Nanog, Sox2, epi, Fgf4, Gata6, Sox17, Gata4

Caption: Lineage commitment of PrE and EPI cells is thought to occur around the 64-cell stage and is driven by a core-regulatory network of lineage-restricted transcription factors. FGF4 signaling pathway is a major determinant of PrE specification. FGF4 ligand is synthesized by EPI cells whereas FGFR2 is expressed by PrE cells. Activation of ERK signaling is predicted to be necessary for PrE commitment.
